CellML model, repository Biosimulant/models: A Simplified Ventricular Myocyte Model

Publication: PMID 12779708

This version of this model was created by Penny Noble of Oxford University, and is known to read in COR and PCEnv. The parameter values used in this variant (BR) of the Fenton-Karma model are consistent with the original Beeler-Reuter model (see Table 1 of the 1998 model errata). Simulations of this CellML model can be run using CMISS.
Ventricular fibrillation (VF) is a disorganised electrical wave activity that disrupts the regular and synchronised contraction of the ventricular muscle and consequently destroys the main pumping function of the heart. Research to date has suggested that electrical vortices are the mechanism underlying VF. These are manisfested in the 2D heart as spiral waves, and in the 3D heart as scroll waves of action potential. Compared with the extensive knowledge available on vortex filament behaviour in an isotropic medium, relatively little is known about how the vortices behave in the anisotropic ventricular muscle. This 1998 publication by Fenton and Karma (fully referenced below) explores the dynamics of the vortex filament in continuous myocardium via numerical simulation.
Over the past 25 to 30 years, mathematical models that describe ventricular action potential have become increasingly complex as new experimental data has become available and has been incorporated into the mathematical equations. Although these complex models are more realistic, they are also computationally expensive to run, and isolating subsets of essential parameters from the model is difficult. One traditional method for avoiding this complexity is to use simplified models such as the FitzHugh-Nagumo model, 1961. However, these simplified models have been criticised as being too simple and as not having the capacity to fully capture certain important features of the ventricular action potential.
The modelling approach that Fenton and Karma take is to use a simplified ionic model of ventricular action potential with three membrane currents. This model retains enough detail to quantitatively reproduce the behaviour of the ventricular action potential captured by the more complex ionic models of cardiac action potential (such as the Beeler-Reuter 1977 model, and the original Luo-Rudy 1991 model), but it is less computationally expensive than these other models.
The three currents in the Fenton-Karma model are:
Ifi , a fast inward current which corresponds to the INa current
Iso , a slow outward current which corresponds to the IK current
Isi , a slow inward current which corresponds to the ICa current
(see below). The authors choose to use these labels as opposed to Na, K and Ca, as a reminder that Ifi , Iso , and Isi do not actually represent measured currents, but only their activation, inactivation and reactivation dynamics which are needed to quantitatively reproduce restitution properties.
Model validation indicates that this simplified model is able to faithfully reproduce the 2D patterns of reentry of the more complex models.
The complete original paper reference is cited below:
Vortex dynamics in three-dimensional continuous myocardium with fiber rotation: Filament instability and fibrillation, Flavio Fenton and Alain Karma, 1998, Chaos , 8, 20-47. (Full text (HTML) and PDF versions of the article are available to subscribers on the Chaos website.) PubMed ID: 12779708
The Fenton-Karma model has been described here in CellML (the raw CellML description of the Fenton-Karma model can be downloaded in various formats as described in ).

Component membrane
  values: u = 0, Cm = 1 uF per cm2, V_0 = -85 mV, V_fi = 15 mV
  J_stim = {-0.2 if time >= 100 and time <= 101; otherwise 0}
  d(u)/dtime = -(J_fi + J_so + J_si + J_stim)
  Vm = V_0 + u * (V_fi - V_0)
Component p
  values: u_c = 0.13 mV
  p = {0 if u < u_c; otherwise 1}
Component q
  values: u_v = 0.04
  q = {0 if u < u_v; otherwise 1}
Component fast_inward_current
  values: g_fi_max = 4 mS per cm2
  tau_d = Cm / g_fi_max
  J_fi = (-v) * p * (1 - u) * (u - u_c) / tau_d
Component fast_inward_current_v_gate
  values: v = 1, tau_v1_minus = 1250 ms, tau_v2_minus = 19.6 ms, tau_v_plus = 3.33 ms
  tau_v_minus = q * tau_v1_minus + (1 - q) * tau_v2_minus
  d(v)/dtime = (1 - p) * (1 - v) / tau_v_minus - p * v / tau_v_plus
Component slow_outward_current
  values: tau_0 = 12.5 ms, tau_r = 33.33 ms
  J_so = u * (1 - p) / tau_0 + p / tau_r
Component slow_inward_current
  values: tau_si = 29 ms, u_csi = 0.85, k = 10
  J_si = (-w) * (1 + tanh(k * (u - u_csi))) / (2 * tau_si)
Component slow_inward_current_w_gate
  values: w = 1, tau_w_minus = 41 ms, tau_w_plus = 870 ms
  d(w)/dtime = (1 - p) * (1 - w) / tau_w_minus - p * w / tau_w_plus